TUBA1B (Homo sapiens): relations recorded in Comparative Toxicogenomics Database
This database curates links between chemicals and genes. Its gene-to-gene pairs are inferred by rule, often only because both genes are linked to the same chemical, so the cited papers may not show a direct effect.

TUBA1B controls expression of SP1.
TUBA1B has its expression controlled by INS [PMID 28628672]; NAT10 [PMID 35877022]; SP1.
TUBA1B has its state changed by ALDH2 [PMID 20043646, 25263579]; APP [PMID 17964426, 20043646]; AQP7 [PMID 11972053, 32406909]; AQP9 [PMID 11972053, 19341753, 32406909]; AS3MT [PMID 28537708, 32406909]; BGN [PMID 20043646, 35234341]; BMI1 [PMID 35288261]; CP [PMID 12572680, 20043646]; CTSL [PMID 23968587, 32406909]; FLOT1 [PMID 22669515, 25895662]; FLOT2 [PMID 22669515, 25895662]; GSTO1 [PMID 16930657, 32406909]; OGA; OTUB1 [PMID 20043646, 35234341]; PNP [PMID 12928150, 19248796, 32406909]; SLC7A11 [PMID 20043646, 35234341]; SLCO1B1 [PMID 16479312, 32406909].
TUBA1B is affected by 2,4-dibromophenyl 2,4,6-tribromophenyl ether [PMID 31675489]; 3-isobutyl-1-methyl-7H-xanthine [PMID 28628672]; 4-hydroxynon-2-enal; Arsenic Trioxide [PMID 20458559]; CD437 [PMID 12958071]; Copper [PMID 20971185, 30911355]; FR900359 [PMID 37730182]; Glyphosate [PMID 31295307]; N(alpha)-methyl-L-tryptophan [PMID 31054353]; N-methyl-4-phenylpyridinium [PMID 24675778]; Selenium [PMID 19244175]; Vincristine [PMID 20624997, 23649840]; Vitamin E [PMID 19244175]; acrolein [PMID 32699268]; acrylamide [PMID 29784925, 32763439]; aflatoxin B1 [PMID 30157460]; alpha-pinene [PMID 32699268]; arsenite(3-) [PMID 32406909]; azathioprine [PMID 22623647]; azoxystrobin [PMID 33512557]; beauvericin [PMID 32407736]; benzo[a]pyrene [PMID 27901495, 32234424]; bisphenol A [PMID 25181051, 28628672, 30903817]; bisphenol F [PMID 28628672]; caffeine [PMID 35688186].
TUBA1B is affected by chelator [PMID 30911355]; chloropicrin [PMID 26352163]; copper(II) sulfate [PMID 19549813]; cordycepin [PMID 33948356]; coumarin [PMID 35688186]; crocidolite asbestos [PMID 29553831]; cyclosporin A [PMID 25562108]; decabromodiphenyl ether [PMID 31675489]; dexamethasone [PMID 28628672]; diallyl trisulfide [PMID 34995734]; dioxygen [PMID 26516004]; enniatin [PMID 32407736]; enzyme inhibitor [PMID 23301498]; fenbuconazole [PMID 15942997]; fulvestrant [PMID 12154049]; hydrogen peroxide [PMID 12419474, 18951874]; indometacin [PMID 28628672]; ivermectin [PMID 32959892]; leflunomide [PMID 28988120]; ozone [PMID 32699268]; paraquat [PMID 35182771]; perfluorooctanoic acid [PMID 36326898]; picoxystrobin [PMID 33512557]; pinosylvin [PMID 23333577]; raloxifene hydrochloride [PMID 12154049].
TUBA1B is affected by rotenone [PMID 33512557]; silicon dioxide [PMID 25895662, 35288261]; sodium arsenite [PMID 28595984, 29361514, 34032870]; sunitinib [PMID 31533062]; tert-butyl hydroperoxide [PMID 12419474, 15050405]; theophylline [PMID 18951874]; tris(2-butoxyethyl) phosphate [PMID 29024780]; tunicamycin [PMID 22378314]; urethane [PMID 28818685]; volatile organic compound [PMID 32699268]; zinc dichloride [PMID 18947441]; zoledronic acid [PMID 24714768].
TUBA1B is in a complex with G3BP1; SP1.